MNXR163984: reaction in the MetaNetX namespace

Reaction: a stearoyl-[(hydroxy)phthioceranic acid synthase] (MNXM1089832) + H(+) (MNXM1) + AMP (MNXM728294) = a holo-[(hydroxy)phthioceranic acid synthase] (MNXM162786) + octadecanoyl-AMP (MNXM169132)
Mass and charge balanced.
Compounds:
- a stearoyl-[(hydroxy)phthioceranic acid synthase] (MNXM1089832; metacycM:Stearoyl-PKS2), C32H59N3O9PS*2, charge -1, SMILES [*]N[C@@H](COP(=O)([O-])OCC(C)(C)[C@@H](O)C(=O)NCCC(=O)NCCSC(=O)CCCCCCCCCCCCCCCCC)C([*])=O
- H(+) (MNXM1; mnx:PROTON), H, charge 1, SMILES [H+]
- AMP (MNXM728294; chebi:456215), C10H12N5O7P, charge -2, SMILES NC1=NC=NC2=C1N=CN2[C@@H]1O[C@H](COP(=O)([O-])[O-])[C@@H](O)[C@H]1O
- a holo-[(hydroxy)phthioceranic acid synthase] (MNXM162786; metacycM:PKS2), C14H25N3O8PS*2, charge -1, SMILES [*]N[C@@H](COP(=O)([O-])OCC(C)(C)[C@@H](O)C(=O)NCCC(=O)NCCS)C([*])=O
- octadecanoyl-AMP (MNXM169132; chebi:142984), C28H47N5O8P, charge -1, SMILES CCCCCCCCCCCCCCCCCC(=O)OP(=O)([O-])OC[C@H]1O[C@@H](N2C=NC3=C2N=CN=C3N)[C@H](O)[C@@H]1O

The same reaction in each source database:
- MetaCyc RXN-18543: (stearoyl)adenylate + a holo-[(hydroxy)phthioceranic acid synthase] => a stearoyl-[(hydroxy)phthioceranic acid synthase] + AMP + H+
